EC 1.8.3.6: farnesylcysteine lyase (BRENDA)
Synonyms: At5g63910, farnesylcysteine lyase, FC lyase, FCLY, S-farnesyl-L-cysteine lyase, S-farnesyl-L-cysteine oxidase
MetaCyc pathways: farnesylcysteine salvage pathway

Protein:
- FCLY (P57681); Arabidopsis thaliana [Huizinga 2010]
- FCLY (P57681) (FCLY (P57681): gene FCLY); Arabidopsis thaliana [Crowell 2007]
- FCLY (P57681) (gene FCLY); Arabidopsis thaliana Col-0 [Crowell 2007]

Reaction and mechanism:
- S-(2E,6E)-farnesyl-L-cysteine + O2 + H2O = (2E,6E)-farnesal + L-cysteine + H2O2 (kinetics and catalytic mechanism, overview); Arabidopsis thaliana [Huizinga 2010]

Natural substrates and products:
- S-(2E,6E)-farnesyl-L-cysteine + O2 + H2O -> (2E,6E)-farnesal + L-cysteine + H2O2 (farnesylcysteine lyase is involved in negative regulation of abscisic acid signaling in Arabidopsis. The enzyme is part of an recycling pathway in plants whereby the farnesal product od S-farnesyl-L-cysteine lyase is reduced to farnesol, which is subsequently phosphorylated to farnesyl diphosphate); Arabidopsis thaliana [Huizinga 2010]
- S-(2E,6E)-farnesyl-L-cysteine + O2 + H2O -> (2E,6E)-farnesal + L-cysteine + H2O2 (the enzyme exhibits specificity for farnesyl-L-cysteine over geranylgeranyl-L-cysteine); Arabidopsis thaliana, Arabidopsis thaliana Col-0 [Huizinga 2010, Crowell 2007]

Substrates and products:
- N-acetyl-S-(2E,6E)-farnesyl-L-cysteine + O2 + H2O -> (2E,6E)-farnesal + N-acetyl-L-cysteine + H2O2 (the enzyme exhibits specificity for farnesyl-L-cysteine over geranylgeranyl-L-cysteine); Arabidopsis thaliana, Arabidopsis thaliana Col-0 [Crowell 2007]
- S-(2E,6E)-farnesyl-L-cysteine + O2 + H2O -> (2E,6E)-farnesal + L-cysteine + H2O2 (no activity towards S-geranylgeranyl-L-cysteine); Arabidopsis thaliana [Huizinga 2010]
- S-(2E,6E)-farnesyl-L-cysteine + O2 + H2O -> (2E,6E)-farnesal + L-cysteine + H2O2 (the enzyme exhibits specificity for farnesyl-L-cysteine over geranylgeranyl-L-cysteine, mechanism of action of Arabidopsis FC lyase, its dependence on FAD and molecular oxygen, overview); Arabidopsis thaliana [Huizinga 2010]
- S-(2E,6E)-farnesyl-L-cysteine + O2 + H2O -> (2E,6E)-farnesal + L-cysteine + H2O2 (the enzyme is specific for S-farnesyl-L-cysteine. No activity towards S-geranyl-L-cysteine or S-geranylgeranyl-L-cysteine); Arabidopsis thaliana, Arabidopsis thaliana Col-0 [Crowell 2007]

Cofactors:
- FAD (FAD is tightly, but non-covalently, bound to S-farnesyl-L-cysteine lyase and is required for activity. The addition of excess FAD to the reaction enhances the S-farnesyl-L-cysteine lyase reaction by 30%); Arabidopsis thaliana [Huizinga 2010]
- FAD (required for activity, FC lyase is a flavoprotein); Arabidopsis thaliana [Huizinga 2010]

Inhibitors (-):
- S-geranyl-L-cysteine or S-geranylgeranyl-L-cysteine fail to inhibit S-farnesyl-L-cysteine lyase; Arabidopsis thaliana [Crowell 2007]
- no inhibition by S-geranylgeranyl-L-cysteine, benzylcysteine, citronellylcysteine, and nerylcysteine; no inhibition, S-geranylgeranyl-L-cysteine (0.325 mM), S-neryl-L-cysteine (0.5 mM), S-citronellyl-L-cysteine (0.5 mM), S-benzyl-L-cysteine (0.5 mM); Arabidopsis thaliana [Huizinga 2010]
- (2E,6E)-farnesal; Arabidopsis thaliana [Huizinga 2010]
- diphenyl iodonium; Arabidopsis thaliana [Huizinga 2010]
- diphenyl iodonium chloride; Arabidopsis thaliana [Huizinga 2010]
- N-acetyl-S-(2E,6E)-farnesyl-L-cysteine; Arabidopsis thaliana [Huizinga 2010]
- N-acetyl-S-farnesyl-L-cysteine; Arabidopsis thaliana [Huizinga 2010]
- N-acetyl-S-farnesyl-L-cysteine (a 50fold molar excess of unlabeled N-acetyl-S-farnesyl-L-cysteine inhibits the conversion of [1-3H]-S-farnesyl-L-cysteine to [1-3H]-farnesal by more than 50%); Arabidopsis thaliana [Crowell 2007]
- S-(2E,6E)-farnesyl-L-cysteine (substrate inhibition; unlabeled S-farnesyl-L-cysteine effectively competes with [1-3H]-S-farnesyl-L-cysteine); Arabidopsis thaliana [Huizinga 2010]
- S-(2E,6E)-farnesyl-L-homocysteine; Arabidopsis thaliana [Huizinga 2010]
- S-farnesyl-L-homocysteine; Arabidopsis thaliana [Huizinga 2010]
- S-geranyl-L-cysteine; Arabidopsis thaliana [Huizinga 2010]

Ki:
- 0.05 mM for S-(2E,6E)-farnesyl-L-cysteine (pH 7.5, 30°C); Arabidopsis thaliana [Huizinga 2010]
- 0.124 mM for diphenyl iodonium chloride (pH 7.5, 30°C); Arabidopsis thaliana [Huizinga 2010]
- 0.187 mM for S-farnesyl-L-homocysteine (pH 7.5, 30°C); Arabidopsis thaliana [Huizinga 2010]
- 0.194 mM for S-geranyl-L-cysteine (pH 7.5, 30°C); Arabidopsis thaliana [Huizinga 2010]
- 0.512 mM for N-acetyl-S-farnesyl-L-cysteine (pH 7.5, 30°C); Arabidopsis thaliana [Huizinga 2010]

IC50:
- 0.05 mM for (2E,6E)-farnesal (recombinant enzyme, pH 7.5, 30°C); Arabidopsis thaliana [Huizinga 2010]
- 0.124 mM for diphenyl iodonium (recombinant enzyme, pH 7.5, 30°C); Arabidopsis thaliana [Huizinga 2010]
- 0.187 mM for S-(2E,6E)-farnesyl-L-homocysteine (recombinant enzyme, pH 7.5, 30°C); Arabidopsis thaliana [Huizinga 2010]
- 0.194 mM for S-geranyl-L-cysteine (recombinant enzyme, pH 7.5, 30°C); Arabidopsis thaliana [Huizinga 2010]
- 0.512 mM for N-acetyl-S-(2E,6E)-farnesyl-L-cysteine (recombinant enzyme, pH 7.5, 30°C); Arabidopsis thaliana [Huizinga 2010]

KM:
- 0.045 mM for S-(2E,6E)-farnesyl-L-cysteine (pH 7.5, 30°C); Arabidopsis thaliana [Huizinga 2010]

Function:
- malfunction (S-(2E,6E)-farnesyl-L-cysteine accumulates in fcly mutants, leading to competitive inhibition of isoprenylcysteine methyltransferase activity, which show enhanced response to abscisic acid reversable by isoprenylcysteine methyltransferase overexpression. The abscisic acid hypersensitive phenotype of fcly plants is the result of farnesyl-L-cysteine accumulation and inhibition of isoprenylcysteine methyltransferase); Arabidopsis thaliana [Huizinga 2010]
- malfunction (T-DNA insertions into the FCLY gene cause significant decreases in FC lyase activity and an enhanced response to abscisic acid in seed germination assays. The effects of FCLY mutations on abscisic acid sensitivity are even greater in the presence of exogenous farnesyl-L-cysteine); Arabidopsis thaliana [Crowell 2007]
- malfunction (fcly mutants of Arabidopsis exhibit reduced S-farnesyl-L-cysteine lyase activity and an enhanced response to abscisic acid); Arabidopsis thaliana [Huizinga 2010]
- metabolism (farnesylcysteine lyase is involved in negative regulation of abscisic acid signaling in Arabidopsis. The enzyme is part of an recycling pathway in plants whereby the farnesal product od S-farnesyl-L-cysteine lyase is reduced to farnesol, which is subsequently phosphorylated to farnesyl diphosphate); Arabidopsis thaliana [Huizinga 2010]
- metabolism (the enzyme is involved in the salvage cycle for S-(2E,6E)-farnesyl diphosphate in plants, overview); Arabidopsis thaliana [Crowell 2007]
- physiological function (Arabidopsis FC lyase recognizes amide-linked S-(2E,6E)-farnesyl-L-cysteine and may have a role in deprenylation of farnesylated proteins); Arabidopsis thaliana [Crowell 2007]
- physiological function (the specific farnesylcysteine lyase is responsible for the oxidative metabolism of FC to farnesal and cysteine); Arabidopsis thaliana [Huizinga 2010]

Localisation:
- membrane; Arabidopsis thaliana [Huizinga 2010, Crowell 2007]
- microsome; Arabidopsis thaliana [Huizinga 2010]

Source tissue:
- the enzyme is ubiquitously expressed in Arabidopsis tissues and organs; Arabidopsis thaliana [Crowell 2007]
- flower (ubiquitously expressed in Arabidopsis tissues and organs); Arabidopsis thaliana [Crowell 2007]
- leaf (ubiquitously expressed in Arabidopsis tissues and organs); Arabidopsis thaliana [Crowell 2007]
- root (ubiquitously expressed in Arabidopsis tissues and organs); Arabidopsis thaliana [Crowell 2007]
- seedling; Arabidopsis thaliana [Huizinga 2010]
- seedling (ubiquitously expressed in Arabidopsis tissues and organs); Arabidopsis thaliana [Crowell 2007]
- stem (ubiquitously expressed in Arabidopsis tissues and organs); Arabidopsis thaliana [Crowell 2007]

Post-translational modification:
- glycoprotein (N-glycosylated); Arabidopsis thaliana [Huizinga 2010]
- glycoprotein (the FCLY gene possesses a predicted amino terminal signal sequence and four putative N-glycosylation sites); Arabidopsis thaliana [Huizinga 2010]
- proteolytic modification (proteolytically processed at the amino terminus); Arabidopsis thaliana [Huizinga 2010]

Variants:
- T-DNA insertions mutants fcly-1 and fcly-2 plants exhibit reduced FCLY mRNA levels, as determined by semi-quantitative RT-PCR, and reduced FC lyase activity compared with Columbia (Col-0) and wild-type siblings. Significantly, germination of fcly-1 and fcly-2 seeds is inhibited by exogenous ABA at concentrations that did not affect wild-type Col-0 seeds; Arabidopsis thaliana [Crowell 2007]
- To generate the fcly-1:ICMTox and fcly-2:ICMTox lines, fcly-1 and fcly-2 mutants of Arabidopsis thaliana are transformed with a recombinant binary vector pCL108 containing the CaMV 35S promoter and the AtSTE14B coding sequence. Agrobacterium tumefaciens strain GV3101/pMP90 and the floral dip method are used for plant transformation; Arabidopsis thaliana [Huizinga 2010]

Subunits:
- x * 67000, recombinant enzyme, SDS-PAGE, x * 55300, about, sequence calculation, x * 55000, deglycosylated recombinant enzyme, SDS-PAGE; Arabidopsis thaliana [Huizinga 2010]

Molecular weight:
- 55000 Da (x * 67000, recombinant enzyme, SDS-PAGE, x * 55300, about, sequence calculation, x * 55000, deglycosylated recombinant enzyme, SDS-PAGE); Arabidopsis thaliana [Huizinga 2010]
- 55300 Da (x * 67000, recombinant enzyme, SDS-PAGE, x * 55300, about, sequence calculation, x * 55000, deglycosylated recombinant enzyme, SDS-PAGE); Arabidopsis thaliana [Huizinga 2010]
- 67000 Da (x * 67000, recombinant enzyme, SDS-PAGE, x * 55300, about, sequence calculation, x * 55000, deglycosylated recombinant enzyme, SDS-PAGE); Arabidopsis thaliana [Huizinga 2010]

pH optimum:
- 7.4 (assay at); Arabidopsis thaliana [Crowell 2007]
- 7.5 (assay at); Arabidopsis thaliana [Huizinga 2010, Crowell 2007]

Temperature optimum:
- 30 °C (assay at); Arabidopsis thaliana [Huizinga 2010, Crowell 2007]
- 37 °C (assay at); Arabidopsis thaliana [Huizinga 2010]

Temperature range:
- 7.5 °C (assay at); Arabidopsis thaliana [Huizinga 2010]

Cloning:
- expressed in Spodoptera frugiperda (Sf9) cells; Arabidopsis thaliana [Huizinga 2010]
- gene FCLY, encoded on chromosome 5, DNA and amino acid sequence determination and analysis; Arabidopsis thaliana [Crowell 2007]
- gene FCLY, functional expression in Spodoptera frugiperda Sf9 cells using the recombinant baculovirus transfection system.; Arabidopsis thaliana [Huizinga 2010]

Names used:
- At5g63910; Arabidopsis thaliana [Crowell 2007]
- farnesylcysteine lyase; Arabidopsis thaliana [Huizinga 2010]
- FC lyase; Arabidopsis thaliana [Huizinga 2010, Crowell 2007]
- FCLY; Arabidopsis thaliana [Huizinga 2010, Crowell 2007]
- S-farnesyl-L-cysteine lyase; Arabidopsis thaliana [Huizinga 2010]
- S-farnesyl-L-cysteine oxidase; Arabidopsis thaliana [Huizinga 2010]

References:
[Huizinga 2010] Huizinga, D.H.; Denton, R.; Koehler, K.G.; Tomasello, A.; Wood, L.; Sen, S.E.; Crowell, D.N. Farnesylcysteine lyase is involved in negative regulation of abscisic acid signaling in Arabidopsis (2010), Mol. Plant, 3, 143-155.
[Crowell 2007] Crowell, D.N.; Huizinga, D.H.; Deem, A.K.; Trobaugh, C.; Denton, R.; Sen, S.E. Arabidopsis thaliana plants possess a specific farnesylcysteine lyase that is involved in detoxification and recycling of farnesylcysteine (2007), Plant J., 50, 839-847.